MNXR116248: L-Rhamnose ketol-isomerase

Reaction: beta-L-rhamnose = L-rhamnulose
Mass and charge balanced.
Compounds:
- beta-L-rhamnose (MNXM5074; chebi:27586), C6H12O5, charge 0, SMILES C[C@@H]1O[C@H](O)[C@H](O)[C@H](O)[C@H]1O
- L-rhamnulose (MNXM731755; chebi:17897), C6H12O5, charge 0, SMILES C[C@H](O)[C@H](O)[C@@H](O)C(=O)CO
EC numbers: 5.3.1.14 (L-rhamnose isomerase)

The same reaction in each source database:
- MetaCyc RHAMNISOM-RXN: beta-L-rhamnopyranose <=> keto-L-rhamnulose
- ModelSEED rxn15337 (L-Rhamnose ketol-isomerase; R02437): beta-L-Rhamnose = L-Rhamnulose
